Ankrah2021 - Genome scale metabolic model of Drosophila gut microbe Acetobacter tropicalis (BioModels MODEL2002040004): Lipopolysaccharide Biosynthesis / Recycling
Organism: Acetobacter tropicalis
7 reactions and 2 genes.

1. UDP-sugar hydrolase, EC 3.6.1.54
   H2O + UDP-2,3-bis(3-hydroxytetradecanoyl)glucosamine -> 2 H+ + 2,3-Bis(3-hydroxytetradecanoyl)-beta-D-glucosaminyl 1-phosphate + UMP  (cytoplasm)

2. 3-deoxy-manno-octulosonate-8-phosphatase, EC 3.1.3.45
   H2O + 3-Deoxy-D-manno-octulosonate 8-phosphate -> 3-Deoxy-D-manno-2-octulosonate + Phosphate  (cytoplasm)

3. D-glycero-D-manno-hepose 1-phosphate adenyltransferase, EC 2.7.7.70
   ATP + D-Glycero-D-manno-heptose 1-phosphate + H+ -> ADP-D-glycero-D-manno-heptose + Diphosphate  (cytoplasm)
   Genes: AtDm6_0752

4. D-glycero-D-manno-heptose 7-phosphate kinase, EC 2.7.7.70
   ATP + D-Glycero-D-manno-heptose 7-phosphate -> ADP + D-Glycero-D-manno-heptose 1,7-bisphosphate + H+  (cytoplasm)
   Genes: AtDm6_0752

5. Core oligosaccharide lipid A transport via ABC system (periplasm)
   ATP [cytoplasm] + core oligosaccharide lipid A [cytoplasm] + H2O [cytoplasm] -> ADP [cytoplasm] + core oligosaccharide lipid A [periplasm] + H+ [cytoplasm] + Phosphate [cytoplasm]
   Genes: AtDm6_0453

6. Lipid (cold) A transport via ABC system (periplasm)
   ATP [cytoplasm] + H2O [cytoplasm] + cold adapted KDO(2)-lipid (A) [cytoplasm] -> ADP [cytoplasm] + H+ [cytoplasm] + cold adapted KDO(2)-lipid (A) [periplasm] + Phosphate [cytoplasm]
   Genes: AtDm6_0453

7. Lipid A transport via ABC system (periplasm)
   ATP [cytoplasm] + H2O [cytoplasm] + KDO(2)-lipid (A) [cytoplasm] -> ADP [cytoplasm] + H+ [cytoplasm] + KDO(2)-lipid (A) [periplasm] + Phosphate [cytoplasm]
   Genes: AtDm6_0453

Genes: AtDm6_0752, AtDm6_0453